CPS1: pathway-derived functional interactions
Reactome functional interaction network. Organism: Homo sapiens.

- CPS1 is acted on by [expression control] SP1.